Relations of Homo sapiens LONP1 in PhosphoSitePlus, through Pathway Commons

LONP1 has its phosphorylation controlled by AKT1 [PMID 31406245].